Reaction: a dipeptide + H2O = 2 an alpha amino acid
Not balanced or not checked.
Compounds:
- a dipeptide (MNXM729062; metacycM:DIPEPTIDES), C4H6N2O3*2, charge 0, SMILES [*]C([NH3+])C(=O)NC([*])C(=O)[O-]
- H2O (WATER; mnx:WATER), H2O, charge 0, SMILES [H]O[H]
- an alpha amino acid (MNXM735841; metacycM:Alpha-Amino-Acids), C2H4NO2*, charge 0, SMILES [*]C([NH3+])C(=O)[O-]

The same reaction in each source database:
- MetaCyc: a dipeptide + H2O => 2 an amino acid

Names: non-stereospecific dipeptidase
EC numbers: 3.4.13.17 (non-stereospecific dipeptidase)
Source identifiers: MetaCyc 3.4.13.17-RXN
MetaNetX MNXR151117
